Inflammatory pathways in COVID‐19: Mechanism and therapeutic interventions
Inflammatory pathways in COVID‐19: Mechanism and therapeutic interventions. Yujie Jiang, et al. MedComm (2020). 2022 Sep;3(3):e154. PMC9340488, F4

The NF‐κB pathway and its crosstalk cellular signaling pathway in COVID‐19. Activation of the classical pathway involves mainly stimulation of TNF‐α, IL‐1, and Toll‐like receptor ligands, induces IκBα phosphorylation (catalyzed by IκB kinase [IKK]: IKKα, IKKβ, and NEMO complex), and in turn translocates heterodimers of p65 and p50 into the nucleus. The nonclassical pathway is stimulated mainly by specific TNF family cytokines, and IKKα‐derived p100 phosphorylation (occurs in a RelB‐dependent manner) generates the transcriptionally active p52‐RelB complex, which activates the pathway. The overactivated NF‐κB pathway produces large amounts of proinflammatory cytokines (IL‐1, IL‐2, IL‐6, IL‐8, IL‐12, TNF‐α, and GM‐CSF) and chemokines (CCL2, CXCL10, and CXCL9). This is an important pathogenic mechanism leading to COVID‐19 inflammation and cytokine storm. In addition, JAK/STAT pathway, Ang II accumulation, p38 MAPK pathway, endoplasmic reticulum stress, and STING also crosstalk with NF‐κB pathway. The figure is drawn by BioRender software.

Automatic matches of the figure's words to Homo sapiens gene names (unchecked): ADAM17, ACE2, TLR8, TLR7, MYD88, RELB, TMPRSS2, IRAK4, TLR3, IRF7, TRADD, IRF9, TLR4, IL1B, STAT3, JAK2, TYK2, STAT1, IL6, CCL2, CXCL10, CXCL9
